Compound: Sayanedine
KEGG compound C10527

## Properties
  Formula: C17H14O5
  Exact mass: 298.0841
  Mol weight: 298.29

## Classification
  Lipids > PK  Polyketides > PK12 Flavonoids > PK1205 Isoflavonoids
  Phytochemical compounds > Flavonoids > Isoflavonoids > Isoflavones

## Cross-references
  CAS: 30564-92-2
  PubChem: 12710
  LIPIDMAPS: LMPK12050054
  KNApSAcK: C00002571
  NIKKAJI: J91.440A
